Thermodynamics of the reactions of isoleucine-tRNA ligase (EC 6.1.1.5), NIST TECRDB

ATP(aq) + L-isoleusine(aq) + tRNA-Ile(aq) = AMP(aq) + pyrophosphate(aq) + L-isoleucyl-tRNA-Ile(aq)
  06AIR2 Method: radioactivity.
  - K' 0.61, T 303.15 K, pH 7.4, pMg 2.82, rating A
  - K' 0.54, T 303.15 K, pH 7.4, pMg 3.22, rating A
  - K' 0.56, T 303.15 K, pH 7.4, pMg 2.82, rating A
  - K' 0.83, T 303.15 K, pH 7.4, pMg 2.26, rating A
  - K' 0.8, T 303.15 K, pH 7.4, pMg 2.26, rating A
  - K' 0.69, T 303.15 K, pH 7.4, pMg 2.46, rating A
  - K' 0.63, T 303.15 K, pH 7.4, pMg 2.6, rating A
  - K' 1.02, T 303.15 K, pH 7.4, pMg 2.02, rating A
  - K' 1.17, T 303.15 K, pH 7.4, pMg 1.87, rating A
  - K' 1.29, T 303.15 K, pH 7.4, pMg 1.76, rating A
  - K' 1.22, T 303.15 K, pH 7.4, pMg 1.87, rating A
  - K' 0.45, T 303.15 K, pH 7.4, pMg 3.22, rating A
  - K' 0.92, T 303.15 K, pH 7.4, pMg 2.12, rating A
  - K' 0.72, T 303.15 K, pH 7.4, pMg 2.46, rating A
  - K' 0.94, T 303.15 K, pH 7.4, pMg 2.12, rating A
  - K' 1.28, T 303.15 K, pH 7.4, pMg 1.76, rating A
  - K' 0.65, T 303.15 K, pH 7.4, pMg 2.6, rating A
  - K' 1.04, T 303.15 K, pH 7.4, pMg 2.02, rating A